9,10-epoxy-9,10-dihydrophenanthrene
Mus musculus, Comparative Toxicogenomics Database, MeSH C046665

Interactions in context:
- EPHX1 protein mutant form results in increased metabolism of 9,10-epoxy-9,10-dihydrophenanthrene (PMID 26838043)
